Pathway figure: Wnt signaling pathway
Paper: The role of Sfrp and DKK proteins in cardiomyocyte development. Ying‐Chang Hsueh, et al. Physiol Rep. 2021 Feb;9(3):e14678. PMC7883806, F1
Possible Homo sapiens genes, matched automatically to the figure's text: LRP6, LRP5, ROR2, ROR1, APC, GSK3B, DAAM1, RAC1, RHOA, CTNNB1
Possible Mus musculus genes, matched automatically to the figure's text: pcp, Lrp6, Lrp5, Ror2, Ror1, Apc, Gsk3b, Daam1, Rac1, Rhoa, pc, pk, Ctnnb1

Caption: Wnt signaling pathway. Wnt proteins signal via three pathways. The first pathway is known as the canonical β‐catenin pathway. There are also two noncanonical Wnt signaling pathways; the planar cell polarity (PCP) pathway and the Ca2+ pathway
